# D-galactose 1-epimerase (3-hydroxy-3-methylglutaryl-CoA transporter, ?, UniProt Z0Z000)

Organism: not recorded

## Function
3-hydroxy-3-methylglutaryl-CoA transporter is a predicted transporter localized to the mitochondria inner membrane that is theorized to import 3-hydroxy-3-methylglutaryl-CoA into the mitochondrial matrix from the cytosol.

## Reactions catalysed
β-D-Galactose <=> D-Galactose